Data on one enzyme class from the literature (BRENDA) (part 3 of 12)

Substrates and products (continued):
- L-phenylalanine + 5,6,7,8-tetrahydrobiopterin + O2 -> L-tyrosine + 4a-hydroxytetrahydrobiopterin; Chromobacterium violaceum, Homo sapiens, Rattus norvegicus, Chloroflexus aurantiacus, Chromobacterium violaceum NBRC 12614, Mus musculus [Panay 2008, Boonyapiwat 2008, Steventon 2009a, Pey 2009, Kino 2009, Patel 2008, Dobrowolski 2009a, Gunasekera 2009, Stojiljkovic 2009]
- L-phenylalanine + 5,6,7,8-tetrahydrobiopterin + O2 -> L-tyrosine + 4a-hydroxytetrahydrobiopterin (highest activity); Homo sapiens [Boonyapiwat 2009]
- L-phenylalanine + 6,7-dimethyl-5,6,7,8-tetrahydrobiopterin + O2 -> L-tyrosine + 7,8-dimethyl-6,7-dihydrobiopterin + H2O; Chromobacterium violaceum [Volner 2003]
- L-phenylalanine + 6,7-dimethyl-5,6,7,8-tetrahydropterin + O2 -> L-tyrosine + 4a-hydroxytetrahydrobiopterin; Chromobacterium violaceum [Ronau 2014]
- L-phenylalanine + 6,7-dimethyl-tetrahydrobiopterin + O2 -> L-tyrosine + 6,7-dimethyl-4a-hydroxy-tetrahydrobiopterin; Chromobacterium violaceum [Han 2006]
- L-phenylalanine + 6,7-dimethyltetrahydrobiopterin <=> L-tyrosine + 6,7-dimethyl-4a-hydroxy-tetrahydrobiopterin; Homo sapiens, Rattus norvegicus [Abita 1987, Abita 1984]
- L-phenylalanine + 6,7-dimethyltetrahydropterin + O2 -> 4-(hydroxymethyl)phenylalanine + 3-methyltyrosine + H2O + 6,7-dimethyl-dihydropterin; Chromobacterium violaceum [Panay 2008]
- L-phenylalanine + 6-methyl-tetrahydrobiopterin + O2 -> L-tyrosine + 6-methyl-4-hydroxy-tetrahydrobiopterin; Rattus norvegicus [Pavon 2006]
- L-phenylalanine + 6-methyl-tetrahydrobiopterin + O2 -> L-tyrosine + 6-methyl-4a-hydroxy-tetrahydrobiopterin; Homo sapiens [Leandro 2006]
- L-phenylalanine + 6-methyltetrahydrobiopterin + O2 -> L-tyrosine + 6-methyl-4a-hydroxytetrahydrobiopterin; Rattus norvegicus [Li 2008]
- L-phenylalanine + 6-methyltetrahydropterin + O2 -> ?; Mus musculus [Gunasekera 2009]
- L-phenylalanine + 6-methyltetrahydropterin + O2 -> L-tyrosine + 2-amino-4a-hydroxy-7-methyl-5,6,7,8-tetrahydropteridin-4(4aH)-one; Chromobacterium violaceum [Panay 2008]
- L-phenylalanine + 6-methyltetrahydropterin + O2 -> L-tyrosine + 4a-hydroxy-6-methyltetrahydropterin; Homo sapiens [Stokka 2003]
- L-phenylalanine + 6-methyltetrahydropterin + O2 -> L-tyrosine + 4a-hydroxy-6-methyltetrahydropterin (copper-depleted enzyme, in the absence of Fe2+, 6-methyltetrahydropterin oxidation can be uncoupled from substrate hydroxylation by the exclusion of iron); Chromobacterium violaceum [Chen 1998]
- L-phenylalanine + 6-methyltetrahydropterin + O2 -> L-tyrosine + 4a-hydroxy-6-methyltetrahydropterin (low activity with 6-methyltetrahydropterin); Rattus norvegicus [Roberts 2013]
- L-phenylalanine + 6-methyltetrahydropterin + O2 -> L-tyrosine + 4a-hydroxy-6-methyltetrahydropterin (product: in the presence of FeSO4 and dithiothreitol); Chromobacterium violaceum [Chen 1998]
- L-phenylalanine + tetrahydrobiopterin + O2 -> L-tyrosine + 4a-hydroxy-tetrahydrobiopterin; Homo sapiens, Rattus norvegicus, Chromobacterium violaceum [Boonyapiwat 2005, Teigen 2005]
- L-phenylalanine + tetrahydrobiopterin + O2 -> L-tyrosine + 4a-hydroxytetrahydrobiopterin; Homo sapiens, Caenorhabditis elegans, Gallus gallus [Siltberg-Liberles 2008, Calvo 2008, Wang 2007, Yan 2008, Bercovich 2008b, Okano 2007, Lartey 2008]
- L-phenylalanine + tetrahydrobiopterin + O2 -> L-tyrosine + 4a-hydroxytetrahydrobiopterin (active site structure, overview); Homo sapiens [Zurflueh 2008]
- L-phenylalanine + tetrahydrobiopterin + O2 -> L-tyrosine + 4a-hydroxytetrahydrobiopterin (although the enzyme is monomeric with a single L-Phe-binding site, the substrate binds cooperatively); Colwellia psychrerythraea 34H [Leiros 2007]
- L-phenylalanine + tetrahydrobiopterin + O2 -> L-tyrosine + 4a-hydroxytetrahydrobiopterin (preferred substrate); Pseudomonas fluorescens, Pseudomonas aeruginosa, Pseudomonas putida, Cupriavidus necator, Xanthomonas campestris [Carluccio 2016]
- L-phenylalanine + tetrahydrobiopterin + O2 -> L-tyrosine + dihydrobiopterin + H2O; Rattus norvegicus, Pseudomonas sp., Homo sapiens, Bos taurus, Macaca fascicularis, Chromobacterium violaceum, Rattus norvegicus Wistar [Koizumi 1984, Guroff 1969, Nakata 1980, Al-Janabi 1980, Yamashita 1985, Martinez 1991, Martinez 1992, Ledley 1987, Cotton 1975, Bloom 1986, Pember 1986, Letendre 1975, Woo 1974, Schallreuter 2004, Thorolfsson 2003, Goreish 2004, Stokka 2004, Miranda 2005, Antypa 2010]
- L-phenylalanine + tetrahydrobiopterin + O2 -> L-tyrosine + dihydrobiopterin + H2O (additional electron donors: 2-amino-4-hydroxy-6,7-dimethyltetrahydropteridine, 2-amino-4-hydroxy-6-methyltetrahydropteridine, tetrahydrofolate, and 6-methyl-5-deazatetrahydropterin); Chromobacterium violaceum [Fujisawa 1987, Pember 1987, Nakata 1979]
- L-phenylalanine + tetrahydrobiopterin + O2 -> L-tyrosine + dihydrobiopterin + H2O (additional electron donors: 6-methylpterin, 6,7-dimethyltetrahydropterin); Rattus norvegicus, Bos taurus, Chromobacterium violaceum [Shiman 1987, Doskeland 1987, Pember 1987, Nakata 1979]
- L-phenylalanine + tetrahydrobiopterin + O2 -> L-tyrosine + dihydrobiopterin + H2O (additional electron donors: 6-methylpterin, 6,7-dimethyltetrahydropterin; product: 4-alpha-carbinolamine is the first free pterin product formed); Rattus norvegicus [Kaufman 1987b]
- L-phenylalanine + tetrahydrobiopterin + O2 -> L-tyrosine + dihydrobiopterin + H2O (additional electron donors: 6-methyltetrahydropterin, 7-methylpterin, and 2,4,5-triamino-6-hydroxypyrimidine); Rattus norvegicus [Shiman 1987]
- L-phenylalanine + tetrahydrobiopterin + O2 -> L-tyrosine + dihydrobiopterin + H2O (additional electron donors: 6-methyltetrahydropterin, 7-methylpterin, and 2,4,5-triamino-6-hydroxypyrimidine; product: 4-alpha-carbinolamine is the first free pterin product formed); Rattus norvegicus [Kaufman 1987b]
- L-phenylalanine + tetrahydrobiopterin + O2 -> L-tyrosine + dihydrobiopterin + H2O (low activity with tetrahydrobiopterin can be selectively increased by a wide variety of reversible and irreversible modificators of the enzyme, e.g. interaction with phospholipids); Homo sapiens, Rattus norvegicus [Kaufman 1987a, Shiman 1987, Abita 1987, Abita 1984]
- L-phenylalanine + tetrahydrobiopterin + O2 -> L-tyrosine + dihydrobiopterin + H2O (low activity with tetrahydrobiopterin can be selectively increased by a wide variety of reversible and irreversible modificators of the enzyme, e.g. interaction with phospholipids; product: 4-alpha-carbinolamine is the first free pterin product formed); Rattus norvegicus [Kaufman 1987b]
- L-phenylalanine + tetrahydrobiopterin + O2 -> L-tyrosine + dihydrobiopterin + H2O (non activated enzyme has much greater activity with 6-methyltetrahydropterin and dimethyltetrahydropterin than with tetrahydrobiopterin); Rattus norvegicus [Kaufman 1987a]
- L-phenylalanine + tetrahydrobiopterin + O2 -> L-tyrosine + dihydrobiopterin + H2O (relatively low activity with tetrahydrobiopterin can be selectively increased by limited proteolysis); Homo sapiens, Rattus norvegicus [Kaufman 1987a, Abita 1987, Abita 1984]
- L-phenylalanine + tetrahydrobiopterin + O2 -> L-tyrosine + dihydrobiopterin + H2O (relatively low activity with tetrahydrobiopterin can be selectively increased by limited proteolysis, alkylation of sulfhydryl groups with N-ethylmaleimide or phosphorylation by cAMP-dependent protein kinase); Rattus norvegicus [Kaufman 1987a]
- L-phenylalanine + tetrahydrobiopterin + O2 -> L-tyrosine + dihydrobiopterin + H2O (specificity is quantitatively altered when the enzyme is activated by lysolecithin; product: 4-alpha-carbinolamine is the first free pterin product formed); Rattus norvegicus [Kaufman 1987b]
- L-phenylalanine + tetrahydrobiopterin + O2 => L-tyrosine + 4a-hydroxytetrahydrobiopterin; Homo sapiens [Eavri 2007]
- L-thienylalanine + tetrahydrobiopterin + O2 -> ?; Homo sapiens, Rattus norvegicus [Patel 2007]
- L-tryptophan + 5,6,7,8-tetrahydrobiopterin + O2 -> 5-hydroxy-L-tryptophan + 4a-hydroxytetrahydrobiopterin (the activity for L-tryptophan is extremely low compared to L-phenylalanine activity levels); Chromobacterium violaceum, Chromobacterium violaceum NBRC 12614 [Kino 2009]
- L-tryptophan + tetrahydrobiopterin + O2 -> 5-hydroxytryptophan + 4a-hydroxytetrahydrobiopterin; Pseudomonas fluorescens, Pseudomonas aeruginosa, Pseudomonas putida, Cupriavidus necator, Xanthomonas campestris [Carluccio 2016]
- L-tryptophan + tetrahydrobiopterin + O2 -> ?; Rattus norvegicus [Kaufman 1987b, Nakata 1980]
- L-tryptophan + tetrahydrobiopterin + O2 -> ? (0.4% of activity with L-phenylalanine); Chromobacterium violaceum [Fujisawa 1987, Pember 1987]
- L-tryptophan + tetrahydrobiopterin + O2 -> ? (truncated enzyme containing C-terminal 334 amino acids); Homo sapiens [Daubner 1997]
- m-tyrosine + tetrahydrobiopterin + O2 -> ?; Rattus norvegicus [Kaufman 1987b]
- N-acetyl-(S)-carboxymethyl-L-cysteine + 5,6,7,8-tetrahydro-L-biopterin + O2 -> N-acetyl-(S)-carboxymethyl-L-cysteine S-oxide + ?; Homo sapiens [Steventon 2009b]
- N-acetyl-(S)-carboxymethyl-L-cysteine + 5,6,7,8-tetrahydrobiopterin + O2 -> ?; Homo sapiens [Boonyapiwat 2009]
- N-acetyl-(S)-methyl-L-cysteine + 5,6,7,8-tetrahydro-L-biopterin + O2 -> N-acetyl-(S)-methyl-L-cysteine S-oxide + ?; Homo sapiens [Steventon 2009b]
- N-acetyl-(S)-methyl-L-cysteine + 5,6,7,8-tetrahydrobiopterin + O2 -> ?; Homo sapiens [Boonyapiwat 2009]
- N-acetyl-S-carboxymethyl-L-cysteine + O2 -> ?; Rattus norvegicus, Homo sapiens [Steventon 2009a]
- N-acetyl-S-methyl-L-cysteine + O2 -> ?; Rattus norvegicus, Homo sapiens [Steventon 2009a]
- p-methylphenylalanine + tetrahydrobiopterin + O2 -> ?; Rattus norvegicus [Kaufman 1987b]
- pterin-4a-carbinolamine dehydratase, PCD, is an essential component of the phenylalanine hydroxylase system, catalyzing the regeneration of the essential cofactor (6R)-L-erythro-5,6,7,8-tetrahydrobiopterin, i.e. (6R)BH4, PHA is implicated in primapterinuria, a variant form of phenylketonuria, phenylalanine hydroxylase system overview; products: (not stated); Homo sapiens [Pey 2006]
- S-carboxy-methyl-L-cysteine + 5,6,7,8-tetrahydrobiopterin + O2 -> S-carboxymethyl-L-cysteine S-oxide + dihydrobiopterin + H2O (poor substrate); Homo sapiens, Rattus norvegicus [Patel 2008]
- S-carboxymethyl-L-cysteine + 5,6,7,8-tetrahydro-L-biopterin + O2 -> S-carboxymethyl-L-cysteine S-oxide + dihydrobiopterin + H2O; Homo sapiens [Steventon 2009b]
- S-carboxymethyl-L-cysteine + 5,6,7,8-tetrahydrobiopterin + O2 -> S-carboxymethyl-L-cysteine S-oxide + dihydrobiopterin + H2O; Homo sapiens [Boonyapiwat 2008]
- S-carboxymethyl-L-cysteine + tetrahydrobiopterin + O2 -> ? (conversion to the (S)-sulfoxide); Homo sapiens [Boonyapiwat 2005]
- S-carboxymethyl-L-cysteine + tetrahydrobiopterin + O2 -> S-carboxymethyl-L-cysteine S-oxide + dihydrobiopterin + H2O; Rattus norvegicus, Rattus norvegicus Wistar, Homo sapiens [Goreish 2004, Steventon 2009a, Boonyapiwat 2011, Antypa 2010]
- S-methyl-ergothionine + 5,6,7,8-tetrahydrobiopterin + O2 -> ?; Homo sapiens, Rattus norvegicus [Patel 2008]
- S-methyl-L-cysteine + 5,6,7,8-tetrahydrobiopterin + O2 -> S-methyl-L-cysteine S-oxide + dihydrobiopterin + H2O (poor substrate); Homo sapiens, Rattus norvegicus [Patel 2008]
- S-methyl-L-cysteine + O2 -> ?; Rattus norvegicus, Homo sapiens [Steventon 2009a]
- S-methyl-L-cysteine + tetrahydrobiopterin + O2 -> ? (lysolecithin activated enzyme); Rattus norvegicus [Kaufman 1987b]
- S-methyl-L-cysteine + tetrahydrobiopterin + O2 -> S-methyl-L-cysteine S-oxide + dihydrobiopterin + H2O; Rattus norvegicus, Rattus norvegicus Wistar [Goreish 2004]
- thienylalanine + tetrahydrobiopterin <=> ?; Rattus norvegicus [Kaufman 1987b]

Cofactors:
- artificial cofactor: 2,4,5-triamino-6-hydroxypyrimidine; Rattus norvegicus [Kaufman 1987b]
- artificial cofactors: 2-amino-4-hydroxy-6,7-dimethyltetrahydropteridine, 6-methyl-5-deazatetrahydropterin and 2-amino-4-hydroxy-6-methyltetrahydropteridine can replace tetrahydrobiopterin; Chromobacterium violaceum [Fujisawa 1987, Pember 1987]
- artificial cofactors: 6-methyltetrahydropterin, 6,7-dimethyltetrahydropterin; Rattus norvegicus, Bos taurus, Chromobacterium violaceum [Kaufman 1987b, Shiman 1987, Doskeland 1987, Pember 1987, Nakata 1979]
- artificial cofactors: 6-methyltetrahydropterin, 7-methylpterin; Rattus norvegicus [Kaufman 1987b, Shiman 1987]
- (6R)-5,6,7,8-tetrahydro-L-monapterin (7% of the activity with tetrahydrobiopterin); Colwellia psychrerythraea 34H [Leiros 2007]
- (6R)-L-erythro-5,6,7,8-tetrahydrobiopterin; Homo sapiens [Dobrowolski 2009b, Gersting 2010]
- (6R)-L-erythro-5,6,7,8-tetrahydrobiopterin i.e. 6(R)BH4, essential cofactor; Homo sapiens [Pey 2006]
- (7R)-tetrahydrobiopterin 8fold lower affinity and activity compared with 6(R)BH4; Homo sapiens [Pey 2006]
- (7S)-tetrahydrobiopterin 8fold lower affinity and activity compared with 6(R)BH4; Homo sapiens [Pey 2006]
- 5,6,7,8-tetrahydro-L-biopterin; Homo sapiens, Chromobacterium violaceum, Rattus norvegicus, Chloroflexus aurantiacus [Miranda 2005, Panay 2008, Boonyapiwat 2008, Lee 2008, Steventon 2009a, Pey 2009, Kino 2009, Patel 2008, Dobrowolski 2009a, Boonyapiwat 2009, Steventon 2009b, Stojiljkovic 2009]
- 5,6,7,8-tetrahydro-L-biopterin (PAH can be activated up to 20times in the presence of its natural cofactor 5,6,7,8-tetrahydro-L-biopterin but cannot be activated in the presence of synthetic cofactors such as 6,7-dimethyltetrahydrobiopterin or 6-methyltetrahydropterin); Mus musculus [Gunasekera 2009]
- 5,6,7,8-tetrahydrobiopterin; Rattus norvegicus [Pavon 2006]
- 6,7-dimethyl-5,6,7,8-tetrahydrobiopterin; Chromobacterium violaceum [Volner 2003]
- 6,7-dimethyltetrahydropterin (17% of the activity with tetrahydrobiopterin); Colwellia psychrerythraea 34H [Leiros 2007]
- 6-methyl-tetrahydrobiopterin; Rattus norvegicus, Homo sapiens [Pavon 2006, Leandro 2006]
- 6-methyltetrahydrobiopterin; Rattus norvegicus [Li 2008]
- cofactor binding analysis, overview; Homo sapiens [Pey 2006]
- dihydrobiopterin; Dictyostelium discoideum [Zhuang 2010]
- L-threo-neopterin; Pseudomonas sp. [Guroff 1969]
- tetrahydrobiopterin; Homo sapiens, Rattus norvegicus, Bos taurus, Chromobacterium violaceum, Pseudomonas sp., Macaca fascicularis, Caenorhabditis elegans, Colwellia psychrerythraea 34H, Gallus gallus, Leishmania major [Kaufman 1987a, Koizumi 1984, Kaufman 1987b, Shiman 1987, Abita 1987, Doskeland 1987, Fujisawa 1987, Pember 1987, Guroff 1969, Nakata 1980, Al-Janabi 1980, Yamashita 1985, Martinez 1991, Martinez 1992, Ledley 1987, Cotton 1975, Bloom 1986, Pember 1986, Abita 1984, Nakata 1979, Letendre 1975, Woo 1974, Leandro 2006, Boonyapiwat 2005, Siltberg-Liberles 2008]
- tetrahydrobiopterin; further papers [Bercovich 2008a, Li 2008, Calvo 2008, Wang 2007, Loaiza 2008, Leiros 2007, Eavri 2007, Yan 2008, Patel 2007, Bercovich 2008b, Gramer 2007, Okano 2007, Lartey 2008, Nascimento 2008, Flydal 2010, Lye 2011, Chadha 2015]
- tetrahydrobiopterin (binding structure overview); Homo sapiens [Zurflueh 2008]
- tetrahydrobiopterin (dependent on); Homo sapiens, Rattus norvegicus, Chromobacterium violaceum [Teigen 2005]
- tetrahydrobiopterin (required); Homo sapiens [Kim 2006]
- tetrahydrobiopterin (required for activity, binding involves Ph254 and Tyr325, structure overview); Homo sapiens [Daniele 2007]
- tetrahydrofolate; Chromobacterium violaceum [Fujisawa 1987]
- tetrahydrofolate (10% of activity with 6,7-dimethyltetrahydropterin); Chromobacterium violaceum [Nakata 1979]
- tetrahydrofolate (20% of the activity with tetrahydrobiopterin); Colwellia psychrerythraea 34H [Leiros 2007]

Enzyme: EC 1.14.16.1: phenylalanine 4-monooxygenase.

References:
[Kaufman 1987a] Kaufman, S. Aromatic amino acid hydroxylases (1987), The Enzymes, 3rd Ed. (Boyer, P. D. , ed. ), 18, 217-282.
[Koizumi 1984] Koizumi, S.; Matsushima, Y.; Nagatsu, T.; Linuma, H.; Takeuchi, T.; Umezawa, H. 3,4-Dihydroxystyrene, a novel microbial inhibitor for phenylalanine hydroxylase and other pteridine-dependent monooxygenases (1984), Biochim. Biophys. Acta, 789, 111-118.
[Kaufman 1987b] Kaufman, S. Phenylalanine 4-monooxygenase from rat liver (1987), Methods Enzymol., 142, 3-17.
[Shiman 1987] Shiman, R. Purification and assay of rat liver phenylalanine 4-monooxygenase (1987), Methods Enzymol., 142, 17-27.
[Abita 1987] Abita, J.P.; Blandin-Savoja, F.; Rey, F. Phenylalanine 4-monooxygenase from human liver (1987), Methods Enzymol., 142, 27-35.
[Doskeland 1987] Doskeland, A.P.; Doskeland, S.O.; Flatmark, T. Phenylalanine 4-monooxygenase from bovine liver (1987), Methods Enzymol., 142, 35-44.
[Fujisawa 1987] Fujisawa, H.; Nakata, H. Phenylalanine 4-monooxygenase from Chromobacterium violaceum (1987), Methods Enzymol., 142, 44-49.
[Pember 1987] Pember, S.O.; Villafranca, J.J.; Benkovic, S.J. Chromobacterium violaceum phenylalanine 4-monooxygenase (1987), Methods Enzymol., 142, 50-56.
[Guroff 1969] Guroff, G.; Rhoads, C.A. Phenylalanine hydroxylation by Pseudomonas species (ATCC 11299a). Nature of the cofactor (1969), J. Biol. Chem., 244, 142-146.
[Nakata 1980] Nakata, H.; Fujisawa, H. Purification and characterization of phenylalanine 4-monooxygenase from rat liver (1980), Biochim. Biophys. Acta, 614, 313-327.
[Al-Janabi 1980] Al-Janabi, J.M. Purification of rat liver phenylalanine hydroxylase by affinity chromatography (1980), Arch. Biochem. Biophys., 200, 603-608.
[Yamashita 1985] Yamashita, M.; Minato, S.; Arai, M.; Kishida, Y.; Nagatsu, T.; Umezawa, H. Purification of phenylalanine hydroxylase from human adult and foetal livers with a monoclonal antibody (1985), Biochem. Biophys. Res. Commun., 133, 202-207.
[Martinez 1991] Martinez, A.; Andersson, K.K.; Haavik, J.; Flatmark, T. EPR and 1H-NMR spectroscopic studies on the paramagnetic iron at the active site of phenylalanine hydroxylase and its interaction with substrates and inhibitors (1991), Eur. J. Biochem., 198, 675-682.
[Martinez 1992] Martinez, A.; Olafsdottir, S.; Haavik, J.; Flatmark, T. Inactivation of purified phenylalanine hydroxylase by dithiothreitol (1992), Biochem. Biophys. Res. Commun., 182, 92-98.
[Ledley 1987] Ledley, F.D.; Grenett, H.E.; Woo, S.L.C. Biochemical characterization of recombinant human phenylalanine hydroxylase produced in Escherichia coli (1987), J. Biol. Chem., 262, 2228-2233.
[Cotton 1975] Cotton, R.G.H.; Grattan, P.J. Phenylalanine hydroxylase of Macaca irus A simple purification by affinity chromatography (1975), Eur. J. Biochem., 60, 427-430.
[Bloom 1986] Bloom, L.M.; Benkovic, S.J.; Gaffney, B.J. Characterization of phenylalanine hydroxylase (1986), Biochemistry, 25, 4204-4210.
[Pember 1986] Pember, S.O.; Villafranca, J.J.; Benkovic, S.J. Phenylalanine hydroxylase from Chromobacterium violaceum is a copper-containing monooxygenase. Kinetics of the reductive activation of the enzyme (1986), Biochemistry, 25, 6611-6619.
[Abita 1984] Abita, J.P.; Parniak, M.; Kaufman, S. The activation of rat liver phenylalanine hydroxylase by limited proteolysis, lysolecithin, and tocopherol phosphate. Changes in conformation and catalytic properties (1984), J. Biol. Chem., 259, 14560-14566.
[Nakata 1979] Nakata, H.; Yamauchi, T.; Fujisawa, H. Phenylalanine hydroxylase from Chromobacterium violaceum. Purification and characterization (1979), J. Biol. Chem., 254, 1829-1833.
[Letendre 1975] Letendre, C.H.; Dickens, G.; Guroff, G. Phenylalanine hydroxylase from Pseudomonas sp. (ATCC 11299a). Purification, molecular weight, and influence of tyrosine metabolites on activation and hydroxylation (1975), J. Biol. Chem., 250, 6672-6678.
[Woo 1974] Woo, S.L.C.; Gillam, S.S.; Woolf, L.I. The isolation and properties of phenylalanine hydroxylase from human liver (1974), Biochem. J., 139, 741-749.
[Daubner 1997] Daubner, S.C.; Hillas, P.J.; Fitzpatrick, P.F. Expression and characterization of the catalytic domain of human phenylalanine hydroxylase (1997), Arch. Biochem. Biophys., 348, 295-302.
[Chen 1998] Chen, D.; Frey, P.A. Phenylalanine hydroxylase from Chromobacterium violaceum. Uncoupled oxidation of tetrahydropterin and the role of iron in hydroxylation (1998), J. Biol. Chem., 273, 25594-25601.
[Schallreuter 2004] Schallreuter, K.U.; Wazir, U.; Kothari, S.; Gibbons, N.C.; Moore, J.; Wood, J.M. Human phenylalanine hydroxylase is activated by H2O2: a novel mechanism for increasing the L-tyrosine supply for melanogenesis in melanocytes (2004), Biochem. Biophys. Res. Commun., 322, 88-92.
[Stokka 2003] Stokka, A.J.; Flatmark, T. Substrate-induced conformational transition in human phenylalanine hydroxylase as studied by surface plasmon resonance analyses: the effect of terminal deletions, substrate analogues and phosphorylation (2003), Biochem. J., 369, 509-518.
[Thorolfsson 2003] Thorolfsson, M.; Teigen, K.; Martinez, A. Activation of phenylalanine hydroxylase: effect of substitutions at Arg68 and Cys237 (2003), Biochemistry, 42, 3419-3428.
[Goreish 2004] Goreish, A.H.; Bednar, S.; Jones, H.; Mitchell, S.C.; Steventon, G.B. Phenylalanine 4-monooxygenase and the S-oxidation of S-carboxymethyl-L-cysteine (2004), Drug Metabol. Drug Interact., 20, 159-174.
[Stokka 2004] Stokka, A.J.; Carvalho, R.N.; Barroso, J.F.; Flatmark, T. Probing the role of crystallographically defined/predicted hinge-bending regions in the substrate-induced global conformational transition and catalytic activation of human phenylalanine hydroxylase by single-site mutagenesis (2004), J. Biol. Chem., 279, 26571-26580.
[Volner 2003] Volner, A.; Zoidakis, J.; Abu-Omar, M.M. Order of substrate binding in bacterial phenylalanine hydroxylase and its mechanistic implication for pterin-dependent oxygenases (2003), J. Biol. Inorg. Chem., 8, 121-128.
[Miranda 2005] Miranda, F.F.; Kolberg, M.; Andersson, K.K.; Geraldes, C.F.; Martinez, A. The active site residue tyrosine 325 influences iron binding and coupling efficiency in human phenylalanine hydroxylase (2005), J. Inorg. Biochem., 99, 1320-1328.
[Pavon 2006] Pavon, J.A.; Fitzpatrick, P.F. Insights into the catalytic mechanisms of phenylalanine and tryptophan hydroxylase from kinetic isotope effects on aromatic hydroxylation (2006), Biochemistry, 45, 11030-11037.
[Leandro 2006] Leandro, J.; Nascimento, C.; Tavares de Almeida, I.; Leandro, P. Co-expression of different subunits of human phenylalanine hydroxylase: Evidence of negative interallelic complementation (2006), Biochim. Biophys. Acta, 1762, 544-550.
[Kim 2006] Kim, S.W.; Jung, J.; Oh, H.J.; Kim, J.; Lee, K.S.; Lee, D.H.; Park, C.; Kimm, K.; Koo, S.K.; Jung, S.C. Structural and functional analyses of mutations of the human phenylalanine hydroxylase gene (2006), Clin. Chim. Acta, 365, 279-287.
[Boonyapiwat 2005] Boonyapiwat, B.; Panagopoulos, P.; Jones, H.; Mitchell, S.C.; Forbes, B.; Steventon, G.B. Phenylalanine 4-monooxygenase and the S-oxidation of S-carboxymethyl-L-cysteine in HepG2 cells (2005), Drug Metabol. Drug Interact., 21, 1-18.
[Pey 2006] Pey, A.L.; Martinez, A.; Charubala, R.; Maitland, D.J.; Teigen, K.; Calvo, A.; Pfleiderer, W.; Wood, J.M.; Schallreuter, K.U. Specific interaction of the diastereomers 7(R)- and 7(S)-tetrahydrobiopterin with phenylalanine hydroxylase: implications for understanding primapterinuria and vitiligo (2006), FASEB J., 20, 2130-2132.
[Han 2006] Han, A.Y.; Lee, A.Q.; Abu-Omar, M.M. EPR and UV-Vis studies of the nitric oxide adducts of bacterial phenylalanine hydroxylase: effects of cofactor and substrate on the iron environment (2006), Inorg. Chem., 45, 4277-4283.
[Teigen 2005] Teigen, K.; Jensen, V.R.; Martinez, A. The reaction mechanism of phenylalanine hydroxylase. - A question of coordination (2005), Pteridines, 16, 27-34.
[Siltberg-Liberles 2008] Siltberg-Liberles, J.; Martinez, A. Searching distant homologs of the regulatory ACT domain in phenylalanine hydroxylase (2008), Amino Acids, 36, 235-249.
[Daniele 2007] Daniele, A.; Cardillo, G.; Pennino, C.; Carbone, M.T.; Scognamiglio, D.; Correra, A.; Pignero, A.; Castaldo, G.; Salvatore, F. Molecular epidemiology of phenylalanine hydroxylase deficiency in Southern Italy: a 96% detection rate with ten novel mutations (2007), Ann. Hum. Genet., 71, 185-193.
[Bercovich 2008a] Bercovich, D.; Elimelech, A.; Yardeni, T.; Korem, S.; Zlotogora, J.; Gal, N.; Goldstein, N.; Vilensky, B.; Segev, R.; Avraham, S.; Loewenthal, R.; Schwartz, G.; Anikster, Y. A mutation analysis of the phenylalanine hydroxylase (PAH) gene in the Israeli population (2008), Ann. Hum. Genet., 72, 305-309.
[Li 2008] Li, J.; Fitzpatrick, P.F. Characterization of metal ligand mutants of phenylalanine hydroxylase: Insights into the plasticity of a 2-histidine-1-carboxylate triad (2008), Arch. Biochem. Biophys., 475, 164-168.
[Calvo 2008] Calvo, A.C.; Pey, A.L.; Ying, M.; Loer, C.M.; Martinez, A. Anabolic function of phenylalanine hydroxylase in Caenorhabditis elegans (2008), FASEB J., 22, 3046-3058.
[Wang 2007] Wang, L.; Surendran, S.; Michals-Matalon, K.; Bhatia, G.; Tanskley, S.; Koch, R.; Grady, J.; Tyring, S.K.; Stevens, R.C.; Guttler, F.; Matalon, R. Mutations in the regulatory domain of phenylalanine hydroxylase and response to tetrahydrobiopterin (2007), Genet. Test., 11, 174-178.
[Zurflueh 2008] Zurflueh, M.R.; Zschocke, J.; Lindner, M.; Feillet, F.; Chery, C.; Burlina, A.; Stevens, R.C.; Thoeny, B.; Blau, N. Molecular genetics of tetrahydrobiopterin-responsive phenylalanine hydroxylase deficiency (2008), Hum. Mutat., 29, 167-175.
[Loaiza 2008] Loaiza, A.; Armstrong, K.M.; Baker, B.M.; Abu-Omar, M.M. Kinetics of thermal unfolding of phenylalanine hydroxylase variants containing different metal cofactors (FeII, CoII, and ZnII) and their isokinetic relationship (2008), Inorg. Chem., 47, 4877-4883.
[Leiros 2007] Leiros, H.K.; Pey, A.L.; Innselset, M.; Moe, E.; Leiros, I.; Steen, I.H.; Martinez, A. Structure of phenylalanine hydroxylase from Colwellia psychrerythraea 34H, a monomeric cold active enzyme with local flexibility around the active site and high overall stability (2007), J. Biol. Chem., 282, 21973-21986.
[Eavri 2007] Eavri, R.; Lorberboum-Galski, H. A novel approach for enzyme replacement therapy. The use of phenylalanine hydroxylase-based fusion proteins for the treatment of phenylketonuria (2007), J. Biol. Chem., 282, 23402-23409.
[Yan 2008] Yan, S.; Wu, G. Connecting mutant phenylalanine hydroxylase with phenylketonuria (2008), J. Clin. Monit. Comput., 22, 333-342.
[Patel 2007] Patel, N.G.; Iliadou, C.; Boonyapiwat, B.; Barlow, D.J.; Forbes, B.; Mitchell, S.C.; Steventon, G.B. Enzyme kinetic and molecular modelling studies of sulphur-containing substrates of phenylalanine 4-monooxygenase (2007), J. Enzyme Inhib. Med. Chem., 23, 958-63.
[Bercovich 2008b] Bercovich, D.; Elimelech, A.; Zlotogora, J.; Korem, S.; Yardeni, T.; Gal, N.; Goldstein, N.; Vilensky, B.; Segev, R.; Avraham, S.; Loewenthal, R.; Schwartz, G.; Anikster, Y. Genotype-phenotype correlations analysis of mutations in the phenylalanine hydroxylase (PAH) gene (2008), J. Hum. Genet., 53, 407-418.
[Gramer 2007] Gramer, G.; Burgard, P.; Garbade, S.F.; Lindner, M. Effects and clinical significance of tetrahydrobiopterin supplementation in phenylalanine hydroxylase-deficient hyperphenylalaninaemia (2007), J. Inherit. Metab. Dis., 30, 556-562.
[Okano 2007] Okano, Y.; Takatori, K.; Kudo, S.; Sakaguchi, T.; Asada, M.; Kajiwara, M.; Yamano, T. Effects of tetrahydrobiopterin and phenylalanine on in vivo human phenylalanine hydroxylase by phenylalanine breath test (2007), Mol. Genet. Metab., 92, 308-314.
[Lartey 2008] Lartey, F.M.; Austic, R.E. Phenylalanine requirement, imbalance, and dietary excess in one-week-old chicks: growth and phenylalanine hydroxylase activity (2008), Poult. Sci., 87, 291-297.
[Nascimento 2008] Nascimento, C.; Leandro, J.; Tavares de Almeida, I.; Leandro, P. Modulation of the activity of newly synthesized human phenylalanine hydroxylase mutant proteins by low-molecular-weight compounds (2008), Protein J., 27, 392-400.
[Panay 2008] Panay, A.J.; Fitzpatrick, P.F. Kinetic isotope effects on aromatic and benzylic hydroxylation by Chromobacterium violaceum phenylalanine hydroxylase as probes of chemical mechanism and reactivity (2008), Biochemistry, 47, 11118-11124.
[Boonyapiwat 2008] Boonyapiwat, B.; Forbes, B.; Mitchell, S.; Steventon, G.B. Phenylalanine 4-monooxygenase and the S-oxidation of S-carboxymethyl-L-cysteine by human cytosolic fractions (2008), Drug Metabol. Drug Interact., 23, 261-282.
[Lee 2008] Lee, Y.W.; Lee, D.H.; Kim, N.D.; Lee, S.T.; Ahn, J.Y.; Choi, T.Y.; Lee, Y.K.; Kim, S.H.; Kim, J.W.; Ki, C.S. Mutation analysis of PAH gene and characterization of a recurrent deletion mutation in Korean patients with phenylketonuria (2008), Exp. Mol. Med., 40, 533-540.
[Steventon 2009a] Steventon, G.B.; Mitchell, S.C. Phenylalanine 4-monooxygenase and the role of endobiotic metabolism enzymes in xenobiotic biotransformation (2009), Expert. Opin. Drug Metab. Toxicol., 5, 1213-1221.
[Pey 2009] Pey, A.L.; Martinez, A. Iron binding effects on the kinetic stability and unfolding energetics of a thermophilic phenylalanine hydroxylase from Chloroflexus aurantiacus (2009), J. Biol. Inorg. Chem., 14, 521-531.
[Kino 2009] Kino, K.; Hara, R.; Nozawa, A. Enhancement of L-tryptophan 5-hydroxylation activity by structure-based modification of L-phenylalanine 4-hydroxylase from Chromobacterium violaceum (2009), J. Biosci. Bioeng., 108, 184-189.
[Patel 2008] Patel, N.; Iliadou, C.; Boonyapiwat, B.; Barlow, D.; Forbes, B.; Mitchell, S.; Steventon, G. Enzyme kinetic and molecular modelling studies of sulphur-containing substrates of phenylalanine 4-monooxygenase (2008), J. Enzyme Inhib. Med. Chem., 23, 958-963.
[Dobrowolski 2009a] Dobrowolski, S.F.; Borski, K.; Ellingson, C.C.; Koch, R.; Levy, H.L.; Naylor, E.W. A limited spectrum of phenylalanine hydroxylase mutations is observed in phenylketonuria patients in western Poland and implications for treatment with 6R tetrahydrobiopterin (2009), J. Hum. Genet., 54, 335-339.
[Dobrowolski 2009b] Dobrowolski, S.F.; Pey, A.L.; Koch, R.; Levy, H.; Ellingson, C.C.; Naylor, E.W.; Martinez, A. Biochemical characterization of mutant phenylalanine hydroxylase enzymes and correlation with clinical presentation in hyperphenylalaninaemic patients (2009), J. Inherit. Metab. Dis., 32, 10-21.
[Boonyapiwat 2009] Boonyapiwat, B.; Panaretou, B.; Forbes, B.; Mitchell, S.C.; Steventon, G.B. Human phenylalanine monooxygenase and thioether metabolism (2009), J. Pharm. Pharmacol., 61, 63-67.
[Steventon 2009b] Steventon, G.B.; Mitchell, S.C.; Perez, B.; Desviat, L.R.; Ugarte, M. The activity of wild type and mutant phenylalanine hydroxylase with respect to the C-oxidation of phenylalanine and the S-oxidation of S-carboxymethyl-L-cysteine (2009), Mol. Genet. Metab., 96, 27-31.
[Gunasekera 2009] Gunasekera, R.S.; Hyland, K. In vivo regulation of phenylalanine hydroxylase in the genetic mutant hph-1 mouse model (2009), Mol. Genet. Metab., 98, 264-272.
[Stojiljkovic 2009] Stojiljkovic, M.; Perez, B.; Desviat, L.R.; Aguado, C.; Ugarte, M.; Pavlovic, S. The missense p.S231F phenylalanine hydroxylase gene mutation causes complete loss of enzymatic activity in vitro (2009), Protein J., 28, 294-299.
[Zhuang 2010] Zhuang, N.; Seo, K.H.; Chen, C.; Kim, H.L.; Park, Y.S.; Lee, K.H. Purification, crystallization and crystallographic analysis of Dictyostelium discoideum phenylalanine hydroxylase in complex with dihydrobiopterin and FeIII (2010), Acta Crystallogr. Sect. F, 66, 463-466.
[Flydal 2010] Flydal, M.I.; Mohn, T.C.; Pey, A.L.; Siltberg-Liberles, J.; Teigen, K.; Martinez, A. Superstoichiometric binding of L-Phe to phenylalanine hydroxylase from Caenorhabditis elegans: evolutionary implications (2010), Amino Acids, 39, 1463-1475.
[Gersting 2010] Gersting, S.W.; Staudigl, M.; Truger, M.S.; Messing, D.D.; Danecka, M.K.; Sommerhoff, C.P.; Kemter, K.F.; Muntau, A.C. Activation of phenylalanine hydroxylase induces positive cooperativity toward the natural cofactor (2010), J. Biol. Chem., 285, 30686-30697.
[Boonyapiwat 2011] Boonyapiwat, B.; Mitchell, S.; Steventon, G. Recombinant heteromeric phenylalanine monooxygenase and the oxygenation of carbon and sulfur substrates (2011), J. Pharm. Pharmacol., 63, 558-564.
[Lye 2011] Lye, L.F.; Kang, S.O.; Nosanchuk, J.D.; Casadevall, A.; Beverley, S.M. Phenylalanine hydroxylase (PAH) from the lower eukaryote Leishmania major (2011), Mol. Biochem. Parasitol., 175, 58-67.
[Antypa 2010] Antypa, A.; Rebello, C.; Biernacka, A.; Krajewski, K.; Cassam, J.; Mitchell, S.C.; Steventon, G.B. Post-translational activation of human phenylalanine 4-monooxygenase from an endobiotic to a xenobiotic enzyme by reactive oxygen and reactive nitrogen species (2010), Xenobiotica, 40, 319-330.
[Roberts 2013] Roberts, K.M.; Pavon, J.A.; Fitzpatrick, P.F. Kinetic mechanism of phenylalanine hydroxylase: intrinsic binding and rate constants from single-turnover experiments (2013), Biochemistry, 52, 1062-1073.
[Ronau 2014] Ronau, J.A.; Paul, L.N.; Fuchs, J.E.; Liedl, K.R.; Abu-Omar, M.M.; Das, C. A conserved acidic residue in phenylalanine hydroxylase contributes to cofactor affinity and catalysis (2014), Biochemistry, 53, 6834-6848 .
[Chadha 2015] Chadha, N.; Tiwari, A.K.; Kumar, V.; Milton, M.D.; Mishra, A.K. In silico thermodynamics stability change analysis involved in BH4 responsive mutations in phenylalanine hydroxylase QM/MM and MD simulations analysis (2015), J. Biomol. Struct. Dyn., 33, 573-583 .
[Carluccio 2016] Carluccio, C.; Fraternali, F.; Salvatore, F.; Fornili, A.; Zagari, A. Towards the identification of the allosteric Phe-binding site in phenylalanine hydroxylase (2016), J. Biomol. Struct. Dyn., 34, 497-507 .